(4R,6R)-cis-Carveol (cpd08249) in ModelSEED biochemistry

formula C10H16O, charge 0, mass 152.0; SMILES C=C(C)[C@@H]1CC=C(C)[C@H](O)C1; InChIKey BAVONGHXFVOKBV-NXEZZACHSA-N

Synonyms: (-)-cis-carveol; cis-p-mentha-6,8-dien-2-ol

KEGG C11395; MetaCyc CPD-10050

Formed in:
- NADPH + O2 + H+ + Limonene => H2O + NADP + (4R,6R)-cis-Carveol (rxn25591, EC 1.14.13.48)
- NADPH + (R)-(+)-Citronellal => NADP + 3 H+ + (4R,6R)-cis-Carveol (rxn35834, EC 1.1.1.71)
- NADH + (R)-(+)-Citronellal => NAD + 3 H+ + (4R,6R)-cis-Carveol (rxn35835, EC 1.1.1.71)
- NADPH + (S)-(-)-Citronellal => NADP + 3 H+ + (4R,6R)-cis-Carveol (rxn35836, EC 1.1.1.71)
- NADH + (S)-(-)-Citronellal => NAD + 3 H+ + (4R,6R)-cis-Carveol (rxn35837, EC 1.1.1.71)
- NADPH + Decanal => NADP + 5 H+ + (4R,6R)-cis-Carveol (rxn35838, EC 1.1.1.71)
- NADH + Decanal => NAD + 5 H+ + (4R,6R)-cis-Carveol (rxn35839, EC 1.1.1.71)
- NADPH + Geranial => NADP + H+ + (4R,6R)-cis-Carveol (rxn35840, EC 1.1.1.71)
- NADH + Geranial => NAD + H+ + (4R,6R)-cis-Carveol (rxn35841, EC 1.1.1.71)
Consumed in:
- (4R,6R)-cis-Carveol => 2 H+ + Carvol (rxn04240)
- 2,6-dichloroindophenol + (4R,6R)-cis-Carveol => Carvol + Reduced 2,6-Dichlorophenolindophenol (rxn25546)
- NADP + H+ + (4R,6R)-cis-Carveol <=> NADPH + 4-isopropylcyclohexenecarbaldehyde (rxn35832, EC 1.1.1.71)
- NAD + H+ + (4R,6R)-cis-Carveol <=> NADH + 4-isopropylcyclohexenecarbaldehyde (rxn35833, EC 1.1.1.71)
- (4R,6R)-cis-Carveol + a mycofactocinone <=> Carvol + a mycofactocinol (rxn57146)